RHEA:35599: propane-1,3-diol + NADP(+) = 3-hydroxypropanal + NADPH + H(+)

Left side:
- propane-1,3-diol: CHEBI:16109; formula C3H8O2, charge 0; SMILES OCCCO
- NADP(+) [NADP(3−)]: CHEBI:58349; formula C21H25N7O17P3, charge -3; SMILES NC(=O)c1ccc[n+]([C@@H]2O[C@H](COP(=O)([O-])OP(=O)([O-])OC[C@H]3O[C@@H](n4cnc5c(N)ncnc54)[C@H](OP(=O)([O-])[O-])[C@@H]3O)[C@@H](O)[C@H]2O)c1
Right side:
- 3-hydroxypropanal: CHEBI:17871; formula C3H6O2, charge 0; SMILES O=CCCO
- NADPH [NADPH(4−)]: CHEBI:57783; formula C21H26N7O17P3, charge -4; SMILES NC(=O)C1=CN([C@@H]2O[C@H](COP(=O)([O-])OP(=O)([O-])OC[C@H]3O[C@@H](n4cnc5c(N)ncnc54)[C@H](OP(=O)([O-])[O-])[C@@H]3O)[C@@H](O)[C@H]2O)C=CC1
- H(+) [hydron]: CHEBI:15378; formula H, charge 1; SMILES [H+]
Reaction SMILES (left to right): OCCCO.NC(=O)C1=CC=C[N+]([C@@H]2O[C@H](COP(=O)([O-])OP(=O)([O-])OC[C@H]3O[C@@H](N4C=NC5=C4N=CN=C5N)[C@H](OP(=O)([O-])[O-])[C@@H]3O)[C@@H](O)[C@H]2O)=C1>>[H]C(=O)CCO.NC(=O)C1=CN([C@@H]2O[C@H](COP(=O)([O-])OP(=O)([O-])OC[C@H]3O[C@@H](N4C=NC5=C4N=CN=C5N)[C@H](OP(=O)([O-])[O-])[C@@H]3O)[C@@H](O)[C@H]2O)C=CC1.[H+]
Status: approved, chemically balanced.
Cross-references: EcoCyc RXN0-6487; MetaCyc RXN0-6487

Literature: PMID:15327949
